Organism: Helicobacter pylori (strain HPAG1)

Sub-pathway: AMP from ADP
Step 1 of 1: Adenylate kinase, gene adk (HPAG1_0599), UniProt Q1CTQ6, EC 2.7.4.3
  AMP + ATP = 2 ADP [RHEA:12973]
  Location: Cytoplasm
  Function: Catalyzes the reversible transfer of the terminal phosphate group between ATP and AMP. Plays an important role in cellular energy homeostasis and in adenine nucleotide metabolism.
  Evidence for the pathway: by sequence model

Sub-pathway: AMP from adenine
Step 1 of 1: Adenine phosphoribosyltransferase, gene apt (HPAG1_0551), UniProt Q1CTV4, EC 2.4.2.7
  AMP + diphosphate = 5-phospho-alpha-D-ribose 1-diphosphate + adenine [RHEA:16609]
  Location: Cytoplasm
  Evidence for the pathway: by sequence model

Pathway: AMP biosynthesis via salvage pathway (purine metabolism) in Helicobacter pylori (strain HPAG1).
